Receptor: Il6st+Osmr
Organism: Mus musculus

Ligands in cell-cell communication lists:
1. Osm (Oncostatin-M): listed by LIANA mouse consensus